iduronate (cpd29309) in ModelSEED biochemistry

formula C6H9O7, charge 0, mass 193.133

Formed in:
- iduronate [outside] <=> iduronate [inside] (rxn29472)
- H+ [outside] + iduronate [outside] <=> H+ [inside] + iduronate [inside] (rxn29645)
- H2O [inside] + ATP [inside] + iduronate [outside] => ADP [inside] + Phosphate [inside] + H+ [inside] + iduronate [inside] (rxn29770)